Heterotaxy
KEGG disease H00632
Also called: Situs ambiguus
Category: Congenital malformation

Heterotaxy, or situs ambiguus, is an abnormal arrangement of the thoracic and abdominal viscera. The phenotype with mirror-image reversed left-right axis is called situs inversus, while partial alterations in the left-right organization is referred to as heterotaxy. Heterotaxy is associated with perturbation of nodal signaling during embryogenesis.

Genes
(HTX1) ZIC3 (Zic family zinc finger 3)
(HTX2) CFC1 (cryptic, EGF-CFC family member 1)
(HTX4) ACVR2B (activin A receptor type 2B)
(HTX5) NODAL (nodal growth differentiation factor)
(HTX6) CFAP53 (cilia and flagella associated protein 53)
(HTX7) MMP21 (matrix metallopeptidase 21)
(HTX8) PKD1L1 (polycystin 1 like 1, transient receptor potential channel interacting)
(HTX9) MNS1 (meiosis specific nuclear structural 1)
(HTX10) CFAP52 (cilia and flagella associated protein 52)
(HTX11) CFAP45 (cilia and flagella associated protein 45)
(HTX12) CIROP (ciliated left-right organizer metallopeptidase)
(HTX13) DAND5 (DAN domain BMP antagonist family member 5)
(HTX14) CIROZ (ciliated left-right organizer protein containing ZP-N domains)
(RAI) GDF1 (growth differentiation factor 1)

Pathways
TGF-beta signaling pathway (hsa04350)

Networks
TGFB signaling (nt06507)

Subgroups
Right atrial isomerism (RAI)

Classification
Human diseases in ICD-11 classification > 20 Developmental anomalies > Structural developmental anomalies primarily affecting one body system > Structural developmental anomalies of the circulatory system > Structural developmental anomaly of heart or great vessels > LA8Y  Other specified structural developmental anomaly of heart or great vessels
Pathway-based classification of diseases > Signal transduction > nt06507  TGFB signaling

Cross-references
ICD-11: LA8Y
MeSH: D059446
OMIM: 306955 605376 613751 270100 614779 616749 617205 618948 619607 619608 619702 621079 621080 208530

References
Sutherland MJ and Ware SM. Disorders of left-right asymmetry: heterotaxy and situs inversus. Am J Med Genet C Semin Med Genet 151C:307-17 (2009) doi:10.1002/ajmg.c.30228
Casey B. Genetics of human situs abnormalities. Am J Med Genet 101:356-8 (2001) doi:10.1002/ajmg.1220
Gebbia M et al. X-linked situs abnormalities result from mutations in ZIC3. Nat Genet 17:305-8 (1997) PMID:9354794 [HTX1]
Bamford RN et al. Loss-of-function mutations in the EGF-CFC gene CFC1 are associated with human left-right laterality defects. Nat Genet 26:365-9 (2000) PMID:11062482 [HTX2]
Kosaki R et al. Left-right axis malformations associated with mutations in ACVR2B, the gene for human activin receptor type IIB. PMID:9916847 [HTX4]
Mohapatra B et al. Identification and functional characterization of NODAL rare variants in heterotaxy and isolated cardiovascular malformations. Hum Mol Genet 18:861-71 (2009) PMID:19064609 [HTX5]
Perles Z et al. A human laterality disorder associated with recessive CCDC11 mutation. J Med Genet 49:386-90 (2012) PMID:22577226 [HTX6]
Perles Z et al. A human laterality disorder caused by a homozygous deleterious mutation in MMP21. J Med Genet 52:840-7 (2015) PMID:26429889 [HTX7]
Vetrini F et al. Bi-allelic Mutations in PKD1L1 Are Associated with Laterality Defects in Humans. Am J Hum Genet 99:886-893 (2016) PMID:27616478 [HTX8]
Leslie JS et al. MNS1 variant associated with situs inversus and male infertility. Eur J Hum Genet 28:50-55 (2020) PMID:31534215 [HTX9]
Dougherty GW et al. CFAP45 deficiency causes situs abnormalities and asthenospermia by disrupting an axonemal adenine nucleotide homeostasis module. Nat Commun 11:5520 (2020) PMID:33139725 [HTX11]
Szenker-Ravi E et al. Discovery of a genetic module essential for assigning left-right asymmetry in humans and ancestral vertebrates. Nat Genet 54:62-72 (2022) PMID:34903892 [HTX12]
Bolkier Y et al. Whole-exome sequencing reveals a monogenic cause in 56% of individuals with laterality disorders and associated congenital heart defects. J Med Genet 59:691-696 (2022) PMID:34215651 [HTX13]
Szenker-Ravi E et al. CIROZ is dispensable in ancestral vertebrates but essential for left-right patterning in humans. Am J Hum Genet S0002-9297(24)00448-8 (2024) PMID:39753129 [HTX14]
Kaasinen E et al. Recessively inherited right atrial isomerism caused by mutations in growth/differentiation factor 1 (GDF1). Hum Mol Genet 19:2747-53 (2010) PMID:20413652 [RAI]
